Reactions and enzymes of one metabolic pathway
1. [glycerolipid]-(4Z,7Z,10Z,13Z,16Z,19Z)-docosahexaenoate + H2O = (4Z,7Z,10Z,13Z,16Z,19Z)-docosahexaenoate + glycerolipid + H+
   enzyme: phospholipase A2 (EC 3.1.1.4) [Homo sapiens ABHD3, PLA2G1B, PLA2G4A, PLA2G4B, PLA2G4C, PLA2G4D, PLA2G4E, PLA2G4F, PLA2G3, PLA2G5, PLA2G2A, PLA2G2D; Mus musculus Abhd3, Pla2g1b, Pla2g4a, Pla2g4b, Pla2g4c, Pla2g4d, Pla2g4e, Pla2g4f, Pla2g3, Pla2g5, Pla2g2a, Pla2g2c; Saccharomyces cerevisiae S288C LPL1; Escherichia coli K-12 pldA; Arabidopsis thaliana PLA2-ALPHA, PLA2-BETA, PLA2-GAMMA, PLA2-DELTA]
   note: natural substrates
   ids: MetaCyc RXN-16138
2. (17S)-HpDHA + glutathione = 17(S)-HDoHE + glutathione disulfide + H2O
   enzyme: phospholipid-hydroperoxide glutathione peroxidase (EC 1.11.1.12) [Homo sapiens GPX1, GPX2, GPX4, GSTA1, GSTA2; Mus musculus Gpx1, Gpx2, Gpx4, Gsta1, Gsta2; Arabidopsis thaliana GPX1, GPX6]
   note: natural substrates
   ids: MetaCyc RXN-16206
3. (14S)-HpDHA + glutathione + H+ = (14S)-HDoHE + H2O + glutathione disulfide
   enzyme: phospholipid-hydroperoxide glutathione peroxidase (EC 1.11.1.12) [Homo sapiens GPX1, GPX2, GPX4, GSTA1, GSTA2; Mus musculus Gpx1, Gpx2, Gpx4, Gsta1, Gsta2; Arabidopsis thaliana GPX1, GPX6]
   note: natural substrates
   ids: MetaCyc RXN-23021
4. (10S,17S)-diHpDHA + glutathione = protectin DX + glutathione disulfide + H2O
   enzyme: phospholipid-hydroperoxide glutathione peroxidase (EC 1.11.1.12) [Homo sapiens GPX1, GPX2, GPX4, GSTA1, GSTA2; Mus musculus Gpx1, Gpx2, Gpx4, Gsta1, Gsta2; Arabidopsis thaliana GPX1, GPX6]
   note: natural substrates
   ids: MetaCyc RXN-23030
5. (4S)-HpDHA + glutathione = 4-HDoHE + glutathione disulfide + H2O
   enzyme: phospholipid-hydroperoxide glutathione peroxidase (EC 1.11.1.12) [Homo sapiens GPX1, GPX2, GPX4, GSTA1, GSTA2; Mus musculus Gpx1, Gpx2, Gpx4, Gsta1, Gsta2; Arabidopsis thaliana GPX1, GPX6]
   note: cf. |FRAME: EC-1.11.1.12|.; natural substrates
   ids: MetaCyc RXN-23503
6. (7S)-HpDHA + glutathione = 7-HDoHE + glutathione disulfide + H2O
   enzyme: phospholipid-hydroperoxide glutathione peroxidase (EC 1.11.1.12) [Homo sapiens GPX1, GPX2, GPX4, GSTA1, GSTA2; Mus musculus Gpx1, Gpx2, Gpx4, Gsta1, Gsta2; Arabidopsis thaliana GPX1, GPX6]
   note: cf. |FRAME: EC-1.11.1.12|.; natural substrates
   ids: MetaCyc RXN-23504
7. (11S)-HpDHA + glutathione = 11-HDoHE + glutathione disulfide + H2O
   enzyme: phospholipid-hydroperoxide glutathione peroxidase (EC 1.11.1.12) [Homo sapiens GPX1, GPX2, GPX4, GSTA1, GSTA2; Mus musculus Gpx1, Gpx2, Gpx4, Gsta1, Gsta2; Arabidopsis thaliana GPX1, GPX6]
   note: cf. |FRAME: EC-1.11.1.12|.; natural substrates
   ids: MetaCyc RXN-23506
8. (4Z,7Z,10Z,13Z,16Z,19Z)-docosahexaenoate + dioxygen = (7S)-HpDHA
   enzyme: arachidonate 5-lipoxygenase (EC 1.13.11.34) [Homo sapiens ALOX5; Mus musculus Alox5]
   note: natural substrates
   ids: MetaCyc RXN-23007
9. (4Z,7Z,10Z,13Z,16Z,19Z)-docosahexaenoate + dioxygen = (14S)-HpDHA
   enzyme: arachidonate 12-lipoxygenase (EC 1.13.11.31) [Homo sapiens ALOX12, ALOX15; Mus musculus Alox12, Alox15, Alox12e]
   note: natural substrates
   ids: MetaCyc RXN-23009
10. (4Z,7Z,10Z,13Z,16Z,19Z)-docosahexaenoate + dioxygen + reduced two electron carrier + H+ = 13-HDoHE + H2O + oxidized electron carrier
   enzyme:  (EC 1.14.99)
   note: natural substrates, generic
   ids: MetaCyc RXN-23023
11. (17S)-HpDHA + dioxygen = (10S,17S)-diHpDHA
   enzyme: arachidonate 15-lipoxygenase (EC 1.13.11.33) [Homo sapiens ALOX12, ALOX15, ALOX15B; Mus musculus Alox12, Alox15]
   note: natural substrates
   ids: MetaCyc RXN-23029
12. (4Z,7Z,10Z,13Z,16Z,19Z)-docosahexaenoate + reduced [NADPH-hemoprotein reductase] + dioxygen = 16(17)-EpDPE + oxidized [NADPH-hemoprotein reductase] + H2O
   enzyme:  (EC 1.14.14)
   note: This reaction is catalyzed by CYP2C9 and probably other cytochrome P450 enzymes that metabolize polyunsaturated fatty acids to epoxides |CITS: [10729206][20869469][25093613]|.; natural substrates, generic, protein
   ids: MetaCyc RXN-23498
13. (4Z,7Z,10Z,13Z,16Z,19Z)-docosahexaenoate + dioxygen = (4S)-HpDHA
   enzyme: arachidonate 5-lipoxygenase (EC 1.13.11.34) [Homo sapiens ALOX5; Mus musculus Alox5]
   note: natural substrates
   ids: MetaCyc RXN-23501
14. (4Z,7Z,10Z,13Z,16Z,19Z)-docosahexaenoate + dioxygen = (11S)-HpDHA
   enzyme: arachidonate 12-lipoxygenase (EC 1.13.11.31) [Homo sapiens ALOX12, ALOX15; Mus musculus Alox12, Alox15, Alox12e]
   note: natural substrates
   ids: MetaCyc RXN-23505
15. (4Z,7Z,10Z,13Z,16Z,19Z)-docosahexaenoate + dioxygen + reduced two electron carrier = 10-HDoHE + H2O + oxidized electron carrier
   enzyme: no enzyme assigned
   note: natural substrates, generic
   ids: MetaCyc RXN-23510
16. (4Z,7Z,10Z,13Z,16Z,19Z)-docosahexaenoate + dioxygen + reduced two electron carrier = 20-HDoHE + H2O + oxidized electron carrier
   enzyme: no enzyme assigned
   note: natural substrates, generic
   ids: MetaCyc RXN-23511
17. (4Z,7Z,10Z,13Z,16Z,19Z)-docosahexaenoate + dioxygen + reduced two electron carrier = 17(R)-HDoHE + H2O + oxidized electron carrier
   enzyme:  (EC 1.14.99)
   note: natural substrates, generic
   ids: MetaCyc RXN66-498
18. 17(R)-HDoHE + dioxygen = (7S,17R)-17-hydroxy-7-hydroperoxydocosahexaenoate
   enzyme: arachidonate 5-lipoxygenase (EC 1.13.11.34) [Homo sapiens ALOX5; Mus musculus Alox5]
   note: natural substrates
   ids: MetaCyc RXN66-499
19. (4Z,7Z,10Z,13Z,16Z,19Z)-docosahexaenoate + dioxygen = (17S)-HpDHA
   enzyme: arachidonate 15-lipoxygenase (EC 1.13.11.33) [Homo sapiens ALOX12, ALOX15, ALOX15B; Mus musculus Alox12, Alox15]
   note: natural substrates
   ids: MetaCyc RXN66-510
20. 17(S)-HDoHE + dioxygen = (7S,17S)-17-hydroxy-7-hydroperoxydocosahexaenoate
   enzyme: arachidonate 5-lipoxygenase (EC 1.13.11.34) [Homo sapiens ALOX5; Mus musculus Alox5]
   note: natural substrates
   ids: MetaCyc RXN66-511
21. (4Z,7Z,10Z,13Z,16Z,19Z)-docosahexaenoate + dioxygen + reduced [NADPH-hemoprotein reductase] = 19(20)-EpDPE + H2O + oxidized [NADPH-hemoprotein reductase]
   enzyme:  (EC 1.14.14)
   note: natural substrates, generic, protein
   ids: MetaCyc RXN66-667
22. (14S)-HpDHA = (13S,14S)-epoxy-maresin + H2O
   enzyme: arachidonate 12-lipoxygenase (EC 1.13.11.31) [Homo sapiens ALOX12, ALOX15; Mus musculus Alox12, Alox15, Alox12e]
   note: natural substrates
   ids: MetaCyc RXN-23010
23. (7S,17R)-17-hydroxy-7-hydroperoxydocosahexaenoate = 7(8)-epoxy-17R-hydroxy-docosahexaenoate + H2O
   enzyme: arachidonate 5-lipoxygenase (EC 1.13.11.34) [Homo sapiens ALOX5; Mus musculus Alox5]
   note: natural substrates
   ids: MetaCyc RXN66-500
24. (17S)-HpDHA = (16S,17S)-epoxy-protectin + H2O
   enzyme: arachidonate 15-lipoxygenase (EC 1.13.11.33) [Homo sapiens ALOX12, ALOX15, ALOX15B; Mus musculus Alox12, Alox15]
   note: natural substrates
   ids: MetaCyc RXN-23005
25. (7S,17S)-17-hydroxy-7-hydroperoxydocosahexaenoate = (7S,8S)-epoxy-resolvin + H2O
   enzyme: arachidonate 5-lipoxygenase (EC 1.13.11.34) [Homo sapiens ALOX5; Mus musculus Alox5]
   note: natural substrates
   ids: MetaCyc RXN66-514
26. 19(20)-EpDPE + H2O = 19,20-DiHDPE
   enzyme: soluble epoxide hydrolase (EC 3.3.2.10) [Homo sapiens EPHX3, EPHX2; Mus musculus Ephx3, Ephx2; Saccharomyces cerevisiae S288C LAP2; Arabidopsis thaliana LKHA4]
   note: natural substrates
   ids: MetaCyc RXN-23500
27. (13S,14S)-epoxy-maresin + H2O = maresin 1
   enzyme: soluble epoxide hydrolase (EC 3.3.2.10) [Homo sapiens EPHX3, EPHX2; Mus musculus Ephx3, Ephx2; Saccharomyces cerevisiae S288C LAP2; Arabidopsis thaliana LKHA4]
   note: natural substrates
   ids: MetaCyc RXN-23020
28. 7(8)-epoxy-17R-hydroxy-docosahexaenoate + H2O = aspirin triggered resolvin D2
   enzyme:  (EC 3.3.2)
   note: natural substrates
   ids: MetaCyc RXN66-502
29. (16S,17S)-epoxy-protectin + H2O = protectin D1
   enzyme: no enzyme assigned
   note: natural substrates
   ids: MetaCyc RXN-23024
30. (7S,8S)-epoxy-resolvin + H2O = resolvin D1
   enzyme:  (EC 3.3.2)
   note: natural substrates
   ids: MetaCyc RXN66-515
31. (7S,8S)-epoxy-resolvin + H2O = resolvin D2
   enzyme:  (EC 3.3.2)
   note: natural substrates
   ids: MetaCyc RXN66-516
Gene names in square brackets are Swiss-Prot proteins with that EC number.

Pathway: docosahexaenoate metabolites biosynthesis (MetaCyc pathway; reactions matched in BKMS-react)